A compound

[Properties]
* Formula: C48H80N7O19P3S
* Exact mass: 1183.4443
* Mol weight: 1184.17

[Reactions]
* 3alpha,7alpha-Dihydroxy-5beta-cholestanate + ATP + CoA <=> this compound + AMP + Diphosphate (R08738, EC 6.2.1.7)
* this compound <=> (25S)-3alpha,7alpha-Dihydroxy-5beta-cholestanoyl-CoA (R08739, EC 5.1.99.4)

[Pathways]
* Primary bile acid biosynthesis (map00120)
* Metabolic pathways (map01100)

[Modules]
* Bile acid biosynthesis, cholesterol => cholate/chenodeoxycholate (M00104)

[Classification]
* Lipids > ST  Sterol lipids > ST04 Bile acids and derivatives > ST0403 C27 bile acids, alcohols, and derivatives

This compound is (25R)-3alpha,7alpha-Dihydroxy-5beta-cholestanoyl-CoA.
KEGG compound C17345

[Cross-references]
* PubChem: 96023701
* ChEBI: 81018
* LIPIDMAPS: LMST04030232
* J-GLOBAL: J2.806.273G
